Regulation of the parallel pathways that regulate the NER response to UV
Distinct functions of the ubiquitin–proteasome pathway influence nucleotide excision repair. Thomas G Gillette, et al. EMBO J. 2006 Jun 7;25(11):2529-2538. PMC1478203, Figure 7

Regulation of the parallel pathways that regulate the NER response to UV. Pathway I is regulated by Rad23 and operates independently of de novo protein synthesis. Rad23 functions, in part, by attenuating the inhibitory effect of the 19S proteasome on the rate of lesion removal. Pathway II relies on de novo protein synthesis and the ubiquitination of Rad4 via the action of the ECS ligase, depicted in the centre of the figure. Subsequently, Rad4 is degraded via the 26S proteasome, with de novo synthesis eventually restoring Rad4 to its pre-UV levels.

Automatic matches of the figure's words to Homo sapiens gene names (unchecked): XPC, UBC, CISH, CUL3, NR1H2
